The Calcium-dependent Chloride Channel (Ca-ClC) Family (TC 1.A.17) (part 1 of 3)

Transporter Classification Database family. Class 1: Channels/Pores; subclass 1.A: α-Type Channels. Superfamily: Anoctamin Superfamily. 114 transport systems.

Subfamily 1.A.17.1: The Anoctamin (ANO) Family

1.A.17.1.1  The plasma membrane Ca2 -activated chloride (IClCa) channel, TMEM16A (Anoctamin 1a; ANO1a; ANO1, DOG1, ORAOV2, TAOS2) (Huang et al., 2012; Chen et al. 2011). The mouse orthologue (Q8BHY3), TMEM16A (956aas), is localized to the apical membranes of epithelia as well as intracellular membranes in many cell types. Knockout mice show diminished rhythmic contraction of gastric smooth muscle (Huang et al., 2009). ANO1 is also required for normal tracheal development (Ousingsawat et al., 2009). Expression is upregulated by epidermal growth factor (Mroz and Keely, 2012). Novel 5-substituted benzyloxy-2-arylbenzofuran-3-carboxylic acids are inhibitors (Kumar et al., 2012). TMEM16A channels contribute to the myogenic response in cerebral arteries (Bulley et al., 2012). Membrane stretch activates arterial myocyte TMEM16A channels, leading to membrane depolarization and vasoconstriction. A local Ca2+ signal generated by nonselective cation channels stimulates TMEM16A channels to induce myogenic constriction (Bulley et al., 2012). Ca2+/calmodulin activates bicarbonate (anion) transport (Jung et al. 2012). The protein exists in the membrane as a homodimer where the cytoplasmic N-terminus functions in dimerization (Tien et al. 2013). TMSs 5-6 of the 8 TMSs may comprise parts of the pore-loop that controls Cl- conductance (Adomaviciene et al. 2013). ANO1 confers IClCa in retinal neurons and acts as an intrinsic regulator of the presynaptic membrane potential during synaptic transmission (Jeon et al. 2013). TMEM16A may be a primary driver of the "Grow" (tumor proliferation) or "Go"(metastasis) model for cancer progression, in which TMEM16A expression acts to balance tumor proliferation and metastasis via its promoter methylation (Shiwarski et al. 2014). Regulation of TMEM16A/16B by Ca2+ is mediated by preassociated apo-calmodulin (Yang et al. 2014) as well as CaMKIIδ (Gui et al. 2015). Because the Cl- channel is the only active ion-selective conductance with a reversal potential that lies within the dynamic range of spiral ganglion neurons (SGN) action potentials, developmental alteration of [Cl-], and hence the equilibrium potential for Cl- (ECl), transforms the pre- to the post-hearing phenotype (Zhang et al. 2015). Four basic residues involved in ion selectivity and pore blocker sensitivity have been identified (Peters et al. 2015). Channel activity is required for mucus secretion induced by interleukin-13 (Lin et al. 2015; Zhang et al. 2015). Ano1 may interact cooperatively with TrpV1 (TC# 1.A.4.2.1) to form a thermal sensor (Kanazawa and Matsumoto 2014). Inhibitors have been described (Boedtkjer et al. 2015). The first intracellular loop serves as a Ca2+ binding site and includes D439, E444 and E447 (Pang et al. 2015). It is inhibited by various 4-Aryl-2-amino thiazoles at concentrations as low as 1 mμM (Piechowicz et al. 2016). ANO1 and TRPC6 (1.A.4.1.5) are present in the same macromolecular complex and localize in close spatial proximity in the myocyte plasma membrane. TRPC6 channels probably generate a local intracellular Ca2+ signal that activates nearby ANO1 channels in myocytes to stimulate vasoconstriction (Wang et al. 2016). ANO1 transports bicarbonate which functions in the regulation of pancreatic acinar cell pH (Han et al. 2016). TMEM16A contains two ion conduction pores that are independently activated by Ca2+ binding to sites that are embedded within the transmembrane part of each subunit (Lim et al. 2016). Interactions between the carboxy- terminus and the first intracellular loop in the TMEM16A homo-dimer regulate channel activity (Scudieri et al. 2016). A STAT6-TMEM16A-ERK1/2 signal pathway and TMEM16A channel activity are required for the Interleukin-13 (IL-13)-induced TMEM16A-mediated mucus production (Qin et al. 2016). Angiotensin II elicits a TMEM16A-mediated current, and TMEM16A participates in Ang II-induced basilar constriction via the RhoA/ROCK signaling pathway (Li et al. 2016). 2-acylamino-cycloalkylthiophene-3-carboxylic acid arylamides (AACTs) are inhibitors of TMEM16A, and 48 synthesized analogs (10ab-10bw) of the original AACT compound (10aa) have been synthesized and studied. The most potent compound (10bm), which contains an unusual bromodifluoroacetamide at the thiophene 2-position, had an IC50 ~ 30 nM (Truong et al. 2017). Ano1 plays a role in asthma (Wang et al. 2017). The E143A mutant showed reduced sensitivity to Ca2+ but not to high temperatures, whereas the E705V mutant exhibited reduced sensitivity to both Ca2+ and noxious heat (Choi et al. 2018). Voltage modulation of TMEM16A involves voltage-dependent occupancy of calcium- and anion-binding site(s) within the membrane electric field as well as a voltage-dependent conformational change intrinsic to the channel protein. These gating modalities all critically depend on the sixth transmembrane segment (Peters et al. 2018). TMEM16A in myocytes plays a major functional role in contraction (Mohanakumar et al. 2018). Bile acids activate TMEM16A and thereby increase cholangiocyte fluid secretion (Li et al. 2018). TMEM16A participates in H2O2-induced apoptosis via modulation of mitochondrial membrane permeability (Zeng et al. 2018). Glioma-associate oncogene proteins, Gli1 and Gli2, bind to the promoter and repress ANO1 transcription, dependent on Gli binding to a site close to the ANO1 transcriptional start site (Mazzone et al. 2019). Clarithromycin suppresses IL-13-induced goblet cell metaplasia via the TMEM16A-dependent pathway in guinea pig airway epithelial cells (Hara et al. 2019). TMEM16A is involved in gastric emptying, and TMEM16A inhibition may be effective in treating disorders of accelerated gastric emptying, such as dumping syndrome (Cil et al. 2019). Phosphatidylinositol (4,5)-bisphosphate (PIP2) regulates TMEM16A channel activation and desensitization by binding to a binding site, possibly at the cytosolic interface of TMSs 3-5. The ion-conducting pore of TMEM16A consists of two functionally distinct modules: a Ca2+-binding module formed by TMSs 6-8 and a PIP2-binding regulatory module formed by TMs 3-5, which mediate channel activation and desensitization, respectively (Sui et al. 2020). TMEM16A plays a dual role in LPS-induced intestinal epithelial barrier dysfunction (Sui et al. 2020). Hepatocyte TMEM16A plays a role in nonalcoholic fatty liver disease (NAFLD), and its deletion retards NAFLD progression by ameliorating hepatic glucose metabolic disorder (Guo et al. 2020). Hepatocyte TMEM16A interacts with vesicle-associated membrane protein 3 (VAMP3) to induce its degradation, suppressing the formation of the VAMP3/syntaxin 4 and VAMP3/synaptosome-associated protein 23 complexes (see TC# 1.F.1.1.5). This leads to impairment of hepatic glucose transporter 2 (GLUT2) translocation and glucose uptake (Guo et al. 2020). TMEM16A is a potential biomarker for Lung Cancer (Hu et al. 2019). Allosteric modulation of alternatively spliced Ca2+-activated Cl- channels, TMEM16A by PI(4,5)P2 and CaMKII (TC# 8.A.104.1.11) has been demonstrated (Ko et al. 2020). Signaling through the interleukin-4 and interleukin-13 receptor complexes regulates cholangiocyte TMEM16A expression and biliary secretion (Dutta et al. 2020). A second Ca2+ binding site allosterically controls TMEM16A activation (Le and Yang 2020). A long noncoding RNA (lncRNA), ANO1-AS2, downregulates the ANO1 gene by interacting with the ANO1 gene promoter, which can influence sperm motility and morphology (Saberiyan et al. 2020). Ano1 plays an important role in generating urethral tone (Drumm et al. 2021). Human TMEM16A shows increated expression in many cancers (Chen et al. 2021). TMEM16A is inhibitied by liquiritigenin (Kato et al. 2021) and is activated by the natural product canthaxanthin which promotes gastrointestinal contraction (Ji et al. 2020). TMEM16A ameliorates vascular remodeling by suppressing autophagy via inhibiting Bcl-2-p62 complex formation. It regulates the four-way interaction between p62 (P37198; TC# 1.I.1.1.3), Bcl-2 (TC# 1.A.21.1.10), Beclin-1 (BECN1 or GT197; Q144570; TC# 9.A.15.2.1), and VPS34 (phosphatidylinositol 3-kinase, PI 3-kinase, PIK3C3), and coordinately prevents vascular autophagy and remodeling (Lv et al. 2020). A small molecule inhibitor of TMEM16A (2-bromodifluoroacetylamino-5,6,7,8-tetrahydro-4H-cyclohepta[b]thiophene-3-carbox ylic acid o-tolylamide) blocks vascular smooth muscle contraction and lowers blood pressure in spontaneously hypertensive rats (Cil et al. 2021). Evodiamine and rutecarpine are TMEM16A inhibitors (Zhao et al. 2021). Cepharanthine is a selective ANO1 inhibitor with potential for lung adenocarcinoma therapy (Zhang et al. 2021). Benzophenanthridine alkaloids suppress lung adenocarcinoma by blocking TMEM16A Ca2+-activated Cl- channels (Zhang et al. 2020). The diverse roles of TMEM16A Ca2+-activated Cl- channels in inflammation have been described (Bai et al. 2021). TMEM16A-mediated breast cancer metastasis has been described in which ROCK1 increases TMEM16A channel activity via moesin phosphorylation. An increase in TMEM16A channel activity promotes cell migration and invasion (Luo et al. 2021). Four Ca2+ sensing sites in TMEM16A have been identfied, and the activation properties of TMEM16A by them has been discussed (Ji et al. 2021). Blockade of TMEM16A protects against renal fibrosis by reducing the intracellular Cl- concentration (Li et al. 2021). The TMEM16A/anoctamin 1 inhibitor T16Ainh-A01 reverses monocrotaline-induced rat pulmonary arterial hypertension (Xie et al. 2020). The role of TMEM16A/ERK/NK-1 signaling in dorsal root ganglia neurons in the development of neuropathic pain induced by spared nerve injury has been studied (Chen et al. 2021). Elevated ANO1 (DOG1) expression is frequent in colorectal cancer and is linked to molecular alterations (Jansen et al. 2022). ANO1 plays a role in the occurrence, development, metastasis, proliferation, and apoptosis of various malignant tumors. Guo et al. 2022 reviewed the mechanism of ANO1 involved in the replication, proliferation, invasion and apoptosis of various malignant tumors. Procyanidin (PC) is an efficacious and selective inhibitor of TMEM16A with an IC50 of 10.6 +/- 0.6 muM. The precise sites (D383, R535, and E624) of electrostatic interactions between PC and TMEM16A are known (Li et al. 2022). TMEM16A is a Ca2+activated Cl- channel that plays critical roles in regulating vascular tone, sensory signal transduction, and mucosal secretion. TMEM16A activation also requires the membrane lipid phosphatidylinositol 4,5-bisphosphate (PI(4,5)P2) (Tembo et al. 2022). TMEM16A may promote angiogenesis of the heart during pressure-overload (Zhang et al. 2022), and it is an immunohistochemical marker of acinic cell carcinoma (Fiorentino et al. 2022). The progress in understanding solute carrier SLC families in nonalcoholic fatty liver disease has been reviewed (Tang et al. 2022). Arctigenin attenuates vascular inflammation induced by high salt through the TMEM16A/ESM1/VCAM-1 pathway (Zeng et al. 2022). Biologics that inactivate Nav1.7 channels have the potential to reduce arthritis pain over a protracted period of time (Reid et al. 2022). Allicin, containing thiosulfinate moieties, inhibits TMEM16A) ion channel activity (Bai et al. 2023). TMEM16A) plays a role in pulmonary hypertension (Yuan et al. 2023). Chloride channels in biliary epithelial cells provide the driving force for biliary secretion. Norursodeoxycholic acid (norUDCA) potently stimulated chloride currents in mouse large cholangiocytes, which was blocked by siRNA silencing and pharmacological inhibition of TMEM16A (Truong et al. 2023). TMEM16A partners with mTOR to influence pathways of cell survival, proliferation, and migration in cholangiocarcinoma (Kulkarni et al. 2023). Analysis of inhibitors of TMEM16A revealed indirect mechanisms involving alterations in calcium signalling (Genovese et al. 2023). Dysregulation of TMEM16A impairs oviductal transport of embryos (Ning et al. 2023). TMEM16A may be a target for cancer treatment (Li et al. 2023). Vasodilators activate TMEM16A in endothelial cells to reduce blood pressure (Mata-Daboin et al. 2023). Tubular TMEM16A promotes tubulointerstitial fibrosis by suppressing PGC-1alpha-mediated mitochondrial homeostasis in diabetic kidney disease (Ji et al. 2023). The TMEM16A channel is a potential therapeutic target for vascular diseases (Al-Hosni et al. 2024). Extracellular glucose and dysfunctional insulin receptor signaling independently upregulate arterial smooth muscle TMEM16A expression (Raghavan et al. 2024). Tamsulosin ameliorates bone loss by inhibiting the release of Cl- through wedging into an allosteric site of TMEM16A (Li et al. 2025). Dysregulation of TMEM16A impairs oviductal transport of embryos (Ning et al. 2023). Salinity and prolactin regulate anoctamin 1 in the model teleost, Fundulus heteroclitus (Breves et al. 2024). Lysis of human erythrocytes due to Piezo1-dependent cytosolic calcium overload provides a mechanism of circulatory removal (Kuck et al. 2024). Hemin has anticancer effects through ANO1 Inhibition in human prostate cancer cells (Park et al. 2024). Novel TMEM16A blockers have been identified (Sangkhawasi et al. 2025). Celecoxib is an inhibitor of the calcium-activated chloride channel, ANO1 (Zhou et al. 2025). The expression level of TMEM16A are responsive in asthma, cystic fibrosis, allergic rhinitis and chronic sinusitis (Luo et al. 2025).
  Example: Anoctamin 1a of Homo sapiens (Q5XXA6) [Animals]
  Substrates: chloride
  Protein: ANO1 (Q5XXA6) - Anoctamin-1 - Homo sapiens (Human) - 8 TMS - Cell membrane / Multi-pass membrane protein
  OMIM: 610108
  PMIDs: 16906560, 14702039, 15489334, 12739008, 15215166, 16261155
  Pfam: PF04547

1.A.17.1.2  Anoctamin 1, isoform b (Gnathodiaphyseal dysplasia 1 protein homologue) (39% identical to Anoctamin 1a) (Planells-Cases and Jentsch, 2009). See also Xu et al. 2015.
  Example: Anoctamin 1b of Homo sapiens (Q75UR0) [Metazoa]
  Substrates: chloride
  Protein: Ano5 (Q75UR0) - Anoctamin-5 - Mus musculus (Mouse) - 8 TMS - Endoplasmic reticulum membrane / Multi-pass membrane protein
  PMIDs: 15124103, 15882990, 16141072, 15489334, 17418107
  Pfam: PF04547

1.A.17.1.3  TMEM16B (Anoctamin-2, ANO2) anion channel. Exists in the membrane as a homodimer where the cytoplasmic N-terminus functions in dimerization (Tien et al. 2013). TMSs 5-6 may comprise parts of the pore-loop that controls Cl- conductance (Adomaviciene et al. 2013). TMEM16A and TMEM16B are differentially expressed during development in the olfactory epithelium of the mouse (Maurya and Menini 2014).
  Example: TMEM16B of Homo sapiens (Q9NQ90) [Animals]
  Substrates: chloride
  Protein: ANO2 (Q9NQ90) - Anoctamin-2 - Homo sapiens (Human) - 8 TMS - Cell membrane / Multi-pass membrane protein
  OMIM: 610109
  PMIDs: 19474308, 14702039, 18724360
  Pfam: PF04547

1.A.17.1.4  Anoctamin-6 (ANO6: TMEM16F) Ca2+-dependent phospholipid scramblase (flippase) (Suzuki et al., 2010; Chauhan et al. 2016). Defects cause Scott syndrome, and promote assembly of the tenase and prothrombinase complexes involved in blood coagulation (Fujii et al. 2015). It is an essential component of the outwardly rectifying chloride channel (Martins et al., 2011; Keramidas and Lynch 2012). It has also been reported to be an anion channel with delayed Ca2+ activation (Adomaviciene et al. 2013) as well as a Ca2+-activated cation channel with activity that is required for lipid scrambing (Yang et al. 2012). However, Suzuki et al. (2013) showed that TMEM16F is a Ca2+-dependent phospholipid scramblase that exposes phosphatidylserine (PS) to the cell surface but lacks calcium-dependent chloride channel activity (see also Segawa et al. 2011). TMEM16C, 16D, 16G and 16J also have Ca2+-dependent scramblase activities but not channel activity (Suzuki et al. 2013). The pore region suggested to be resonsible for Cl- transport in TMEM16A is also responsible for phospholipid scramblase activity (Suzuki et al. 2014). Anoctamin-6 (Ano6) plays an essential role in C2C12 myoblast proliferation, probably by regulating the ERK/AKT signaling pathway (Zhao et al. 2014). It regulates baeline phosphatidyl serine exposure and cell viability in human embryonic kidney cells (Schenk et al. 2016). A single TMEM16F molecule transports phospholipids nonspecifically between the membrane bilayers dependent on Ca2+. Thermodynamic analyses indicated that TMEM16F transports 4.5 x 104 lipids per second at 25 degrees C, with an activation free energy of 47 kJ/mol, suggesting a channel-dependent, facilitated diffusion,"stepping-stone" mechanism (Watanabe et al. 2018). TMEM16F plays roles in platelet activation during blood clotting, bone formation, and T cell activation. Activation of TMEM16F by Ca2+ ionophores triggers large-scale surface membrane expansion in parallel with phospholipid scrambling (Bricogne et al. 2019). With continued ionophore application,TMEM16F-expressing cells undergo extensive shedding of ectosomes which incorporate The T cell co-receptor PD-1. Cells lacking TMEM16F fail to expand the surface membrane in response to elevated cytoplasmic Ca2+and instead undergo endocytosis with PD-1 internalization. This suggests a new role for TMEM16F as a regulator of Ca2+-activated membrane trafficking (Bricogne et al. 2a019). The inner activation gate consists of three hydrophobic residues, F518, Y563 and I612, in the middle of the phospholipid permeation pathway. Disrupting the inner gate profoundly alters phospholipid permeation. Lysine substitutions of F518 and Y563 lead to constitutively active CaPLSases that bypass Ca2+-dependent activation. An analogous lysine mutation to TMEM16F-F518 in TMEM16A (L543K) is sufficient to confer CaPLSase activity to the Ca2+-activated Cl- channel (CaCC) (Le et al. 2019). ANO6, by virtue of its scramblase activity, may play a role as a regulator of the ADAM-network in the plasma membrane. TMEM16F inhibition limits pain-associated behavior and improves motor function by promoting microglia M2 polarization in mice (Zhao and Gao 2019). Polyphenols do not inhibit the phospholipid scramblase activity of TMEM16F (Le et al. 2020). TMEM16F is a ubiquitously expressed Ca2+-activated phospholipid scramblase that also functions as a largely non-selective ion channel with open, closed and intermediate conformations (Jia et al. 2022). An inner activation gate consists of F518, Y563, and I612, and charged mutations of the inner gate residues leads to constitutively active mammalian (m)TMEM16F scrambling. Lysine substitution of F518 and Y563 leads to spontaneous opening of the permeation pore in the Ca2+-bound state of mTMEM16F. Dilation of the pore exposes hydrophilic patches in the upper pore region, greatly increases the pore hydration level, and enables lipid scrambling (Jia et al. 2022).
  Example: Anoctamin-6 of Homo sapiens (Q4KMQ2) [Animals]
  Substrates: anion, phospholipid
  Protein: ANO6 (Q4KMQ2) - Anoctamin-6 - Homo sapiens (Human) - 9 TMS - Membrane / Multi-pass membrane protein
  PMIDs: 16541075, 15489334, 17974005, 15067359, 18724360, 19159218, 21107324
  Pfam: PF04547

1.A.17.1.5  Anoctamin-9 (Transmembrane protein 16J) (Tumor protein p53-inducible protein 5) (p53-induced gene 5 protein). It promotes pancreatic tumorigenesis (Jun et al. 2017).
  Example: ANO9 of Homo sapiens [Animals]
  Substrates: chloride
  Protein: ANO9 (A1A5B4) - Anoctamin-9 - Homo sapiens (Human) - 8 TMS - Membrane / Multi-pass membrane protein
  PMIDs: 12693554, 14702039, 16554811, 15489334, 18724360
  Pfam: PF04547

1.A.17.1.6  Uncharacterized protein
  Example: Uncharacterized protein of Batrachochytrium dendrobatidis [Fungi]
  Protein: F4P699 - Putative uncharacterized protein - Batrachochytrium dendrobatidis (strain JAM81 / FGSC 10211) (Frog chytrid fungus) - 9 TMS

1.A.17.1.7  Anoctamin-like protein
  Example: amoctamin-like protein of Dictyostelium purpureum [Amoebozoa (Slime molds)]
  Substrates: chloride
  Protein: PTSG_08258 (F2UIG4) - Putative uncharacterized protein - Salpingoeca sp. (strain ATCC 50818) - 8 TMS

1.A.17.1.8  Uncharacterized protein
  Example: unchacterized protein of Aureococcus anophagefferens [Stremenopiles]
  Protein: K1PX34 - Anoctamin - Crassostrea gigas (Pacific oyster) - 8 TMS - Membrane / Multi-pass membrane protein

1.A.17.1.9  Anoctamin, Anoh-1 of 822 aas. Functions in a sensory mode-specific manner. Present inamphid sensory neurons to detect external chemical and nociceptive cues (Wang et al. 2013).
  Example: Anoh-1 of Caenorhabditis elegans [Animals]
  Substrates: chloride
  Protein: anoh-1 (C0P286) - Anoctamin - Caenorhabditis elegans - 9 TMS

1.A.17.1.10  Anoctamin, Anoh-2. Present in mechanoreceptive neurons and spermatheca (Wang et al. 2013).
  Example: Anoh-2 of Caenorhabditis elegans [Animals]
  Substrates: chloride
  Protein: anoh-2 (Q8I4C3) - Anoctamin - Caenorhabditis elegans - 9 TMS

1.A.17.1.11  Anoctamin-like protein At1g73020PlantsAt1g73020 of Arabidopsis thaliana
  Substrates: chloride
  Protein: At1g73020 (A0MFS9) - Anoctamin-like protein At1g73020 - Arabidopsis thaliana (Mouse-ear cress) - 10 TMS - Membrane / Multi-pass membrane protein
  PMIDs: 11130712, 17147637
  Pfam: PF04547

1.A.17.1.12  Ca-ClC Family homologue
  Example: Ca-ClC homologue of Paramecium tetraurelia (A0CAP8) [Ciliates]
  Substrates: chloride
  Protein: GSPATT00036646001 (A0CAP8) - Chromosome undetermined scaffold_162, whole genome shotgun sequence - Paramecium tetraurelia - 10 TMS
  PMIDs: 17086204
  Pfam: PF04547

1.A.17.1.13  Ciliate CaClC homologue
  Example: CaClC homologue of Paramecium tetraurelia (A0CIB0) [Alveolata]
  Substrates: chloride
  Protein: GSPATT00007662001 (A0CIB0) - Chromosome undetermined scaffold_19, whole genome shotgun sequence. - Paramecium tetraurelia - 7 TMS - Membrane / Multi-pass membrane protein
  PMIDs: 17086204
  Pfam: PF04547

1.A.17.1.14  Water mold Anoctamin-like protein
  Example: Anoctamin-like protein of Phytophthora infestans (D0NGF4) [Animal]
  Substrates: chloride
  Protein: PITG_11203 (D0NGF4) - Anoctamin-like protein - Phytophthora infestans T30-4 - 9 TMS - Membrane / Multi-pass membrane protein
  Pfam: PF04547

1.A.17.1.15  Uncharacterized protein
  Example: Uncharacterized protein of Schizosaccharomyces japonicus [Fungi]
  Protein: B6JZY0 - Putative uncharacterized protein - Schizosaccharomyces japonicus (strain yFS275 / FY16936) (Fission yeast) - 8 TMS

1.A.17.1.16  Anoctamin-like protein of 701 aas and 8 possible TMSs.
  Example: Anoctamin-like protein of Oxytricha trifallax [Alveolata]
  Substrates: chloride
  Protein: J9IU59 - Anoctamin-like protein - Oxytricha trifallax - 11 TMS

1.A.17.1.17  TMEM16 (Ist2) ion channel/phospholipid scramblase of 735 aas and 8 - 10 TMSs (Malvezzi et al. 2013). Three high-resolution cryo-EM structures of this scramblase, reconstituted in lipid nanodiscs, revealed that Ca2+-dependent activation of the scramblase entails global rearrangement of the transmembrane and cytosolic domains. Activation of the protein thins the membrane near the transport pathway to facilitate rapid transbilayer lipid movement (Falzone et al. 2019).
  Example: Ist2 of Aspergillus fumigatus (Neosartorya fumigata) [Fungi]
  Substrates: ion, phospholipid
  Protein: B0YES0 - Plasma membrane channel protein Ist2, putative - Neosartorya fumigata (strain CEA10 / CBS 144.89 / FGSC A1163) - 7 TMS

1.A.17.1.18  TMEM16 of 735 aas and 10 TMSs. Operates as a Ca2+-activated lipid scramblase (Wang et al. 2018). Each subunit of the homodimer contains a hydrophilic membrane-traversing cavity that is exposed to the lipid bilayer as a potential site of catalysis. This cavity harbours a conserved Ca2+-binding site, located within the hydrophobic core of the membrane. Mutations of residues involved in Ca2+ coordination affect both lipid scrambling in N. haematococca TMEM16 and ion conduction in the Cl- channel of TMEM16A. The structure reveals the general architecture of the family and its mode of Ca2+ activation (Brunner et al. 2014). While the cytoplasmic portion of the protein is important for function, it does not appear to regulate scramblase activity via a detectable conformational change (Andra et al. 2018). Dynamic modulation of the lipid translocation groove generates a conductive ion channel in Ca2+-bound nhTMEM16 (Khelashvili et al. 2019) (see family description). Permeation of potassium ions through the lipid scrambling path of nhTMEM16 has been documented (Cheng et al. 2022). Citral amide derivatives possess antifungal activity against Rhizoctonia. solani (Zhang et al. 2024).
  Example: TMEM16 of Nectria haematococca (Fusarium solani subsp. pisi) [Fungi]
  Substrates: potassium(1+), lipid
  Protein: C7Z7K1 - Predicted protein - Nectria haematococca (strain 77-13-4 / ATCC MYA-4622 / FGSC 9596 / MPVI) - 7 TMS
  Structures: 4WIS, 4WIT, 6OY3, 6QM4, 6QM5, 6QM6, 6QM9, 6QMA, 6QMB

1.A.17.1.19  Increased sodium tolerance protein, Ist2, of 946 aas and 7 TMSs. Ist2 is an endoplasmic reticulum (ER)-resident transmembrane protein that mediates associations between the plasma membrane (PM) and the cortical ER (cER) in baker's yeast (Kralt et al. 2015).
  Example: Ist2 of Saccharomyces cerevisiae
  Substrates: sodium(1+)
  Protein: IST2 (P38250) - Increased sodium tolerance protein 2 - Saccharomyces cerevisiae (strain ATCC 204508 / S288c) (Baker's yeast) - 7 TMS - Cell membrane / Multi-pass membrane protein

1.A.17.1.20  Anoctamin 3, ANO3 or TMEM16C or KCNT1/Slack, of 981 aas and 9 putative TMSs. Has calcium-dependent phospholipid scramblase activity, scrambling phosphatidylcholine and galactosylceramide. Seems to act as a potassium channel regulator and may inhibit pain signaling; can facilitate KCNT1/Slack channel activity by promoting its full single-channel conductance at very low sodium concentrations and by increasing its sodium sensitivity (Scudieri et al. 2012). Mutations cause (i) epilepsy of infancy with migrating focal seizures (EIMFS; also known as migrating partial seizures in infancy), (ii) autosomal dominant nocturnal frontal lobe epilepsy, and (iii) other types of early onset epileptic encephalopathies (EOEEs) (Ohba et al. 2015). TMEM16C/Slack regulation of excitatory synaptic plasticity via GluA1-containing AMPA Receptors is critical for the pathogenesis of remifentanil-induced postoperative hyperalgesia in rats (Li et al. 2021). Specific mutational variants in TMS of ANO3 can be responsible for childhood-onset movement disorders with intellectual disability (Aihara et al. 2022). ANO3 variants have been identified as the cause of craniocervical dystonia (Ousingsawat et al. 2024). ANO3 variants may dysregulate intracellular Ca2+ signalling, as variants in other Ca2+ regulating proteins like hippocalcin (TC# 8.A.82.2.8) were also identified as causes of dystonia. ANO3 is a Ca2+-activated phospholipid scramblase that also conducts ions. Impaired Ca2+ signalling and compromised activation of Ca2+-dependent K+ channels were detected in cells expressing ANO3 variants. The association between ANO3 variants and paroxysmal dystonia, represents a link between these variants and this specific dystonic phenotype (Ousingsawat et al. 2024).
  Example: ANO3 or KCNT1 of Homo sapiens
  Substrates: chloride, 1,2-diacyl-sn-glycero-3-phosphocholine(1+), N-acyl-beta-D-galactosylsphingosine, phospholipid
  Protein: ANO3 (Q9BYT9) - Anoctamin-3 - Homo sapiens (Human) - 9 TMS - Cell membrane / Multi-pass membrane protein

1.A.17.1.21  Ano5 (GDD1, TMEM16E), of 913 aas and 10 TMSs, is an intracellular calcium-activated chloride channel in the endoplasmic reticulum. It positively modulates bone homeostasis via calcium signaling in GDD (Li et al. 2022), and is associated with bone fragility, limb girdle muscular dystrophy type 2L (LGMD2L), Miyoshi myopathy type 3 (MMD3), and gnathodiaphyseal dysplasia 1 (GDD1) in humans (Jin et al. 2017), but an Ano5 knock-out mutant in mice was not reported to exhibit such symptoms (Xu et al. 2015). The orthologue in mice is TC# 1.A.17.1.2. TMEM16E may function as a phospholipid scramblase in intracellular membranes, promoting sperm motility and function (Gyobu et al. 2016). Dysregulated calcium homeostasis prevents plasma membrane repair in Anoctamin 5/TMEM16E-deficient patient muscle cells (Chandra et al. 2019). Ano5 is involved in familial florid osseous dysplasia (Lv et al. 2019). Pharmacological inhibition of ANO5 or lack of ANO5, prevent Ca2+ uptake into the ER following plasma membrane damage and Ca2+ overload (Chandra et al. 2021). Thus, Cl- uptake into the ER is required to sequester injury-promoted cytosolic Ca2+. Anoctamin 5 regulates the cell cycle and affects the prognosis in gastric cancer (Fukami et al. 2022). Thus, ANO5 may be a key mediator in tumor progression and promises to be a prognostic biomarker for gastric cancer. TMEM16E regulates endothelial cell procoagulant activity and thrombosis (Schmaier et al. 2023).
  Example: Ano5 of Homo sapiens
  Substrates: chloride, phospholipid
  Protein: ANO5 (Q75V66) - Anoctamin-5 - Homo sapiens (Human) - 8 TMS - Endoplasmic reticulum membrane / Multi-pass membrane protein